Text mining of the figure suggests these Homo sapiens genes: GHSR, NPY, POMC

Caption: Effect of Chinese herbal medicine mixture 919 syrup on the regulation of the appetite-related Ghrelin pathway and intestinal microbiota in rats with non-alcoholic fatty liver disease. Red arrow (): Effect of NAFLD on gene expression levels or microbiota abundance. Green arrow (): Effect of 919 syrup on gene expression levels or microbiota abundance. Upward arrow (): Promotion effect. Downward arrow (): Inhibition effect. Solid red line (): Promoting effect of the gene on the gene. Solid black line (): Inhibiting effect of the gene on the gene. Red oval box (): Appetite-promoting gene. Gray oval box (): Appetite-suppressing gene. Dashed orange line (): The positive correlation between intestinal bacteria and genes. Dashed black line (): The negative correlation between intestinal bacteria and genes.
Paper: Effect of Chinese Herbal Medicine Mixture 919 Syrup on Regulation of the Ghrelin Pathway and Intestinal Microbiota in Rats With Non-alcoholic Fatty Liver Disease. Manman Chen, et al. Front Microbiol. 2021;12:793854. PMC8740226, F15
Pathway figure: Effect of Chinese Herbal Medicine Mixture 919 Syrup on Regulation of the Ghrelin Pathway and Intestinal Microbiota in Rats With Non-alcoholic Fatty Liver Disease
